# Thymalfasin Drug Metabolism (SMP0127821)

Organism: Homo sapiens
Category: Metabolic

## Compounds and other labels in the diagram
Amino acids; Protein